Simplified schematic illustration of PI3K/Akt and mitogen‐activated protein kinase (MAPK) signaling pathways in thyroid cancer
Upregulation of the PI3K/Akt Pathway in the Tumorigenesis of Canine Thyroid Carcinoma. M. Campos, et al. J Vet Intern Med. 2014 Nov-Dec;28(6):1814-1823. PMC4895609, Figure 1

Simplified schematic illustration of PI3K/Akt and mitogen‐activated protein kinase (MAPK) signaling pathways in thyroid cancer. These pathways are involved in propagation of signals from various receptor tyrosine kinases into the nucleus, and they regulate multiple cell processes including proliferation, differentiation, and survival. Adapted by permission from Macmillan Publishers Ltd: [Nature Reviews Endocrinology], copyright (2011).

Automatic matches of the figure's words to Homo sapiens gene names (unchecked): PTEN, BRAF, MTOR
